Text mining of the figure suggests these Homo sapiens genes: GNE, NANP, CMAS

Caption: Sialic acid biosynthetic and degradative pathways. (A) GNE initiates sialic acid metabolism in mammals. (B) GNPE functions in sialic acid degradation in bacteria. (C) Hybrid bacterial/mammalian sialic acid pathway in glycoengineered insect cells.
Paper: Innovative use of a bacterial enzyme involved in sialic acid degradation to initiate sialic acid biosynthesis in glycoengineered insect cells. Christoph Geisler, et al. Metab Eng. ;14(6):642-652. PMC3496044, F7
Pathway figure: Sialic acid biosynthetic and degradative pathways
